A drug

Properties:
Formula: C16H17ClN2OS. HCl. H2O
Exact mass: 374.0623
Mol weight: 375.31

Efficacy:
Antipsychotic, Nootropic, Nicotinic acetylcholine receptor partial agonist

Targets:
CHRNA7

Name of this drug: Encenicline hydrochloride hydrate (JAN)
KEGG drug D10789
Also called: Encenicline hydrochloride monohydrate

Classification:
Target-based classification of drugs > Ion channels > Ligand-gated ion channels > Acetylcholine (nicotinic) > CHRNA7

Comment:
Treatment of cognitive disorders
Chemical structure group: DG01852

Cross-references:
CAS: 1350343-61-1
PubChem: 319902613
